Pathway: dTMP biosynthesis via salvage pathway
Organism: Burkholderia mallei (strain NCTC 10247)

Class: Pyrimidine metabolism

Sub-pathway: dTMP from thymine
Step 1 of 2: Thymidine phosphorylase, gene deoA (BMA10247_A0136), UniProt A3MAQ6, EC 2.4.2.4
  thymidine + phosphate = 2-deoxy-alpha-D-ribose 1-phosphate + thymine [RHEA:16037]
  Evidence for the pathway: by sequence model
